Relationship network of identified metabolites and DEGs changed by BGZ in KYDS rats
Characterizing metabolomic and transcriptomic changes, and investigating the therapeutic mechanism of Psoralea corylifolia linn. In the treatment of kidney-yang deficiency syndrome in rats. Ming-Liang Zhang, et al. Heliyon. 2024 Nov 15;10(21). PMC11550036, F9

Relationship network of identified metabolites and DEGs changed by BGZ in KYDS rats. Input metabolites were shown in blue, input genes were shown in purple, related pathways were shown in red, and the triangle size was based on the P value

Candidate Homo sapiens genes, from OCR of the figure and alias matching: CAMP
